Pseudomonas aeruginosa UCBPP-PA14 (BioModels MODEL2106110001): Exchange and demand reactions
Organism: Pseudomonas aeruginosa UCBPP-PA14
48 reactions.

Boundary reactions, extracellular, leaves the system: cis-2-Decenoic acid; Formate; L-Ascorbate; beta-Alanine; 4-Hydroxybenzoate; 5-Methylthioadenosine; Agmatine; Gluconolactone; D-Glutamate; Palmitate; GLCN; Glycolaldehyde; Orotate; Carnitine; Ethanol; Glutarate; 2-Dehydro-D-gluconate; Tartrate; TRHL; gamma-butyrobetaine; 5-Oxoproline; Citraconate; cis,cis-Muconate; BDOH; N-Formyl-L-methionine; Aerobactin; Fe-enterochlin; Myristic acid; Phosphonate; Stachydrine; Peptide; 2-oxohexanedioic acid; Acetylated Alginate; L-Sorbose; D-Mannose; kdo2-lipid a; N-Acetyl-L-glutamate; (S,S)-2,3-Butanediol; ACTN; CELB; Glycogen; Glyoxalate; dAMP; 3-Hydroxyphenylacetate; 2-Oxobutyrate; L-Homoserine; SALC.

Boundary reactions, cytosol, leaves the system: Biomass.